Level of organisation: Cellular
Cell type: hepatocyte
Organ: liver
Upstream events: Increase, Oxidative Stress; Activation of Cyp2E1
Downstream events: Induction, persistent proliferation/sustained proliferation; Liver Cancer
Taxa (evidence): rodents (high), Homo sapiens (high)
Life stages: All life stages (high)
Sex: Mixed (high)

Name: Hepatocytotoxicity
Key event 1393, AOP-Wiki

Part of:
- Cyp2E1 Activation Leading to Liver Cancer (AOP 220, as key event)

How it works:
Taxonomic Applicability: Hepatotoxicity can occur in any species that has a liver.
Sex applicability: It can occur in both sexes
How it works: Hepatotoxicity occurs through three main mechanisms: apoptosis, necrosis, and necroptosis. (1) During programmed cell death, apoptotic cells are ‘disassembled’ and cellular components ‘bleb’ off as large vacuoles, which can be eliminated by phagocytosis. Apoptosis is activated via the extrinsic pathway (mediated through a death receptor, Tumor Necrosis Factor Receptor; TNFR) or intrinsic pathway (mediated through the mitochondria), each of which activate the caspase cascade (Riedl and Shi 2004). (2) Necrosis is an unregulated, accidental form of cell death that occurs when severe damage to cellular components causes the cell to die abruptly and spill its contents into the extracellular space. Released cellular components include damage-associated molecular patterns (DAMPs) that trigger an inflammatory response. (3) The third type of cell death is necroptosis, or programmed necrosis, which uses the same death receptor that is upstream to the extrinsic pathway of apoptosis, but signaling results in a necrotic outcome. The decision for TNFR to signal for apoptosis or necroptosis is thought to depend on the receptor protein kinases 1 and 3 (RIP1, RIP3), which are part of the protein complex that forms on the intra-cellular portion of the TNFR. Activation of caspase-8 cleaves the RIP1-RIP3 complex and favours apoptosis, whereas inhibition of caspase-8 favours the RIP1-RIP3 complex (called the ‘necrosome’). As per standard necrosis, necroptosis results in DAMP release, which triggers inflammation. Necroptosis has been reviewed (Vandenabeele, et al. 2010). Cell death mechanisms in the liver and in liver disease have also been reviewed (Eguchi, et al. 2014, Luedde, et al. 2014).
The mitochondrial permeability transition (MPT) is an important process that leads to necrosis or apoptosis. When the mitogen activated protein kinase (MAPK) cascade is triggered (ASK1MKK4JNK), Bcl-2-associated X protein (Bax) is recruited to the outer mitochondrial membrane (Youle and Strasser 2008). Bax triggers the opening of the mitochondrial permeability transition pore (MTP), through which cytochrome c is released, which triggers the caspase cascade and apoptosis. Alternatively, when the MTP opens across the inner and outer mitochondrial membranes, mitochondrial swelling and decoupling of oxidative phosphorylation (i.e., loss of ATP generation) leads to cell death by necrosis (Pessayre, et al. 2010, Rasola and Bernardi 2007).

How it is measured or detected:
In vivo (liver):
- Hematoxylin and eosin (H&E)-stained liver sections can be examined by a pathologist for the presence of cytotoxicity;
- Serum levels of alanine aminotransferase (ALT) can be used as an indicator of hepatotoxicity. Serum levels of aspartate aminotransferase (AST) can also be used; however, AST is considered to be less ‘liver specific’ than ALT. Therefore, an AST/ALT ratio is often used. ALT and AST are typically measured using a commercial kit (e.g., from Sigma Aldrich or Roche); protocol: www.bio-protocol.org/e931;
- Additional serum biomarkers of liver cell death have been reviewed in: (Eguchi, et al. 2014), and include: miRNAs (including mir-122), soluble death receptors (sTNFR, sTRAIL, sFas), microparticles (small vesicles released from dying cells), and other soluble proteins (including High mobility group box 1, HMGB1, and cleaved keratin 18, K18);
In vivo or in vitro:
- Lactate dehydrogenase (LDH) leakage. LDH leakage is a measure of necrotic cell death, which can be detected using a colorimetric absorbance assay based on MTT reduction (Chan, et al. 2013).
- Trypan Blue Exclusion. Trypan blue is a commercially available dye that only stains dead cells;
- Apoptosis can be assayed by measuring caspase activation. There are a number of commercially available caspase assay kits:
- The TUNEL assay is commonly used to measure DNA fragmentation that results from apoptotic signaling cascades (Lozano, et al. 2009)
- This assay measures the presence of nicks in the DNA that are identified by terminal deoxynucleotidyl transferase or TdT, an enzyme that catalyzes the addition of dUTPs that are secondarily labeled with a marker;
- In the MTT assay in which viable cells (with active metabolism) convert MTT into a purple compound (formazan), whereas dead cells remain colourless (Riss, et al. 2004);
- Trypan blue assay: non –viable cells take-up trypan blue, whereas viable cells remain colourless (Strober 2015).

Taxonomic applicability:
Cytotoxicity can occur in any species from bacteria through to humans. Hepatocytotoxicity can occur in any species with a liver.

References:
Chan, F.K., Moriwaki, K., De Rosa, M.J., 2013. Detection of necrosis by release of lactate dehydrogenase activity. Methods Mol. Biol. 979, 65-70.
Eguchi, A., Wree, A., Feldstein, A.E., 2014. Biomarkers of liver cell death. J. Hepatol. 60, 1063-1074.
Lozano, G.M., Bejarano, I., Espino, J., Gonzalez, D., Ortiz, A., Garcia, J.F., Rodriguez, A.B., Pariente, J.A., 2009. Relationship between caspase activity and apoptotic markers in human sperm in response to hydrogen peroxide and progesterone. J. Reprod. Dev. 55, 615-621.
Luedde, T., Kaplowitz, N., Schwabe, R.F., 2014. Cell death and cell death responses in liver disease: mechanisms and clinical relevance. Gastroenterology 147, 765-783.e4.
Pessayre, D., Mansouri, A., Berson, A., Fromenty, B., 2010. Mitochondrial involvement in drug-induced liver injury. Handb. Exp. Pharmacol. (196):311-65. doi, 311-365.
Rasola, A., Bernardi, P., 2007. The mitochondrial permeability transition pore and its involvement in cell death and in disease pathogenesis. Apoptosis 12, 815-833.
Riedl, S.J., Shi, Y., 2004. Molecular mechanisms of caspase regulation during apoptosis. Nat. Rev. Mol. Cell Biol. 5, 897-907.
Riss, T.L., Moravec, R.A., Niles, A.L., Duellman, S., Benink, H.A., Worzella, T.J., Minor, L., 2004. Cell Viability Assays, in: Sittampalam, G.S., Coussens, N.P., Nelson, H., Arkin, M., Auld, D., Austin, C., Bejcek, B., Glicksman, M., Inglese, J., Iversen, P.W., Li, Z., McGee, J., McManus, O., Minor, L., Napper, A., Peltier, J.M., Riss, T., Trask OJ, J., Weidner, J. (Eds.), Assay Guidance Manual, Bethesda (MD).
Strober, W., 2015. Trypan Blue Exclusion Test of Cell Viability. Curr. Protoc. Immunol. 111, A3.B.1-3.
Vandenabeele, P., Galluzzi, L., Vanden Berghe, T., Kroemer, G., 2010. Molecular mechanisms of necroptosis: an ordered cellular explosion. Nat. Rev. Mol. Cell Biol. 11, 700-714.
Youle, R.J., Strasser, A., 2008. The BCL-2 protein family: opposing activities that mediate cell death. Nat. Rev. Mol. Cell Biol. 9, 47-59.